Compound: Porphyropsin
KEGG compound C05920

Properties:
Formula: C20H26R

Reactions:
all-trans-Dehydroretinal <=> Porphyropsin (R05044)
11-cis-Dehydroretinal <=> Porphyropsin (R05045)

Comment:
Generic compound in reaction hierarchy

Cross-references:
CAS: 9009-58-9
PubChem: 8208
ChEBI: 8338
